Automatic matches of the figure's words to Homo sapiens gene names (unchecked): VCAM1, PAK4, CTNNB1
Automatic matches of the figure's words to Mus musculus gene names (unchecked): Vcam1, Pak4, Ctnnb1

Caption: PAK4-mediated immune responses. Overexpression of PAK4 induces β-catenin phosphorylation and activates the WNT/β-catenin pathway. In addition, PAK4 decreases levels of T cell related adhesion protein (ICAM-1, VCAM-1) and induces aberrant vascularity. These events lead to immune exclusion. Knockdown or pharmacological inhibition of PAK4 promotes T cell infiltration and immunotherapeutic response.
Paper: Recent advances on development of p21-activated kinase 4 inhibitors as anti-tumor agents. Yang Li, et al. Front Pharmacol. 2022;13:956220. PMC9465411, F5
Pathway figure: Recent advances on development of p21-activated kinase 4 inhibitors as anti-tumor agents
